EC 1.7.1.7, GMP reductase (SABIO-RK enzyme)
Other names: inosine-5'-phosphate:NADP+ oxidoreductase (aminating); guanosine 5'-monophosphate reductase; NADPH:GMP oxidoreductase (deaminating); guanosine monophosphate reductase; guanylate reductase; NADPH2:guanosine-5'-phosphate oxidoreductase (deaminating); guanosine 5'-phosphate reductase
Class: Oxidoreductases > Acting on other nitrogenous compounds as donors > With NAD or NADP as acceptor

Reactions measured:
- NADP+ + NH3 + IMP <-> H+ + NADPH + GMP